Mbtd1: innate immunity interactions
Curated in InnateDB. Organism: Mus musculus.

- Complex of 291 interactors (physical association; G3bp1 rna, Mug1 rna, Sepsecs rna, Kif24 rna, Rtn3 rna, Tmem210 rna, Bpifb5 rna, Bcas1 rna, Mamld1 rna, 4933411K16Rik rna, Mfge8 rna, Tead3 rna, Cope rna, P4htm rna, Dnttip1 rna, Rab11fip2 rna, Dnajc10 rna, Src rna, Fbxo28 rna, Fstl4 rna, Mrpl15 rna, Zc3h10 rna, Mob3b rna, Mt4 rna, Bdkrb1 rna, Hmox1 rna, 6030452D12Rik rna, Ubr3 rna, Ikbke rna, Ctnna1 rna, Dcaf7 rna, Kndc1 rna, Camk1g rna, Dcaf5 rna, Hira rna, Ranbp2 rna, Kpnb1 rna, Mink1 rna, BC025446 rna, 1700019G17Rik rna, Ddx17 rna, Taar9 rna, Pgf rna, Mapk8ip2 rna, Rps2 rna, Slc25a4 rna, Chid1 rna, Slc25a1 rna, Pycrl rna, Tmprss3 rna, Gm6460 rna, Draxin rna, Tnxb rna, Fus rna, Rangap1 rna, Stk17b rna, Gtpbp6 rna, Fgfr4 rna, Miox rna, 2310061C15Rik rna, Tnrc6c rna, Nlrc5 rna, Epn1 rna, Dlst rna, Neu1 rna, Asb13 rna, Rere rna, Luc7l2 rna, Srsf1 rna, Ccnc rna, Ebf4 rna, Chd4 rna, Mknk2 rna, Hadh rna, Scarf2 rna, 2310036O22Rik rna, Acsf2 rna, Cxcr4 rna, Ddi2 rna, Mtch2 rna, Zfp692 rna, Ifngr2 rna, March6 rna, Rundc3a rna, Snhg3 rna, Kpna2 rna, Sox15 rna, BC005537 rna, Hdac10 rna, Pcsk7 rna, Npm3 rna, Pfkl rna, Gabarap rna, Serpina10 rna, Ddx51 rna, Sdk2 rna, Csnk1g2 rna, Pi4ka rna, Rnf115 rna, Sumo3 rna, Gnpat rna, Masp2 rna, Tbrg4 rna, Vamp2 rna, Sdf2l1 rna, Alg9 rna, Cth rna, Parvg rna, Tssk5 rna, Sh3rf1 rna, Zranb2 rna, Sec24c rna, Recql5 rna, Psmd6 rna, Parl rna, Rsl24d1 rna, Rnf5 rna, Mdn1 rna, Rab4b rna, Rexo1 rna, Thumpd3 rna, Atp13a2 rna, Pou2af1 rna, Timm23 rna, Chd3 rna, Tmbim6 rna, Ifrd2 rna, Srsf5 rna, Gnas rna, Smg5 rna, Hnrnpab rna, Mal rna, Pex19 rna, Srpr rna, Rnf4 rna, Olfr1163 rna, Traf2 rna, Bap1 rna, Aspa rna, Shisa5 rna, Acaca rna, Ddx50 rna, Olfr684 rna, Rbx1 rna, Coq6 rna, Dtnb rna, Eif4g1 rna, Morc2a rna, Opn5 rna, Anapc2 rna, Lrrc33 rna, Rabggtb rna, Pdia6 rna, Tcf3 rna, Glt8d1 rna, Wdr61 rna, Inhbb rna, Adnp2 rna, Ilf3 rna, Ubp1 rna, Ranbp3 rna, R3hdm1 rna, Mcm7 rna, Xrn2 rna, Hiat1 rna, Mcm4 rna, Pa2g4 rna, P2rx4 rna, Dand5 rna, Slc29a1 rna, Elovl1 rna, Ccna2 rna, Rbm38 rna, Dtymk rna, Appbp2 rna, ORF61 rna, Mef2d rna, Mkrn1 rna, Tkt rna, Ddx49 rna, Dgkz rna, Amy1 rna, Nat10 rna, Ankzf1 rna, Cabin1 rna, Ptp4a2 rna, Lactb2 rna, Pml rna, Imp3 rna, Polr2d rna, Bst2 rna, Emd rna, 2010204K13Rik rna, D4Wsu53e rna, Lrrc71 rna, Rcl1 rna, Arhgap23 rna, Ahcy rna, Bhlhe40 rna, Cyb5r1 rna, Bag3 rna, Ivns1abp rna, Lphn1 rna, Ak2 rna, Spcs3 rna, Tug1 rna, Nedd8 rna, B4galt1 rna, Pitpnm2 rna, 2410001C21Rik rna, Actc1 rna, Rasal1 rna, Rnf123 rna, TDPOZ1 rna, 1300001I01Rik rna, Xrcc6bp1 rna, Rer1 rna, Cyb5b rna, Pcnp rna, Stmn1 rna, Nup62 rna, Gna11 rna, Ncapd2 rna, Dpp7 rna, Vipas39 rna, Arfgap1 rna, Cd72 rna, Mll2 rna, Klhdc2 rna, Mll3 rna, Rmnd1 rna, 2810008D09Rik rna, Wdr77 rna, Slc35c2 rna, Tlk2 rna, Pdcd6 rna, Irf3 rna, Rgl2 rna, Rrnad1 rna, Clk1 rna, BC005624 rna, Zcchc17 rna, Fermt3 rna, Dync1li1 rna, Ing4 rna, Ace rna, Mettl22 rna, Tef rna, Dnaja3 rna, Pafah1b3 rna, Pdcd11 rna, Atp2a1 rna, Sall1 rna, Ctsa rna, Atg4d rna, Rbm6 rna, Slc25a12 rna, Psmb7 rna, Dctn2 rna, Ino80 rna, Chtop rna, Fbxl3 rna, Bmi1 rna, Csnk1d rna, Arl1 rna, Clcn4-2 rna, Tuba3a rna, Oxct1 rna, Trim25 rna, Tbc1d23 rna, Pnp rna, Mbtd1 rna, Trim11 rna, Akt3 rna, Kif1c rna, Prpsap1 rna, Smap2 rna, Larp1 rna, Olfr456 rna, Supt4h1 rna, Spata2 rna, Uhrf1bp1l rna, Sae1 rna). rna immunoprecipitation, B cell, spleen, PMID 23553835